Organism: Pyrobaculum calidifontis (strain DSM 21063 / JCM 11548 / VA1)

Sub-pathway: cob(II)yrinate a,c-diamide from sirohydrochlorin (anaerobic route)
Step 8 of 10: Probable cobalt-precorrin-6B C(15)-methyltransferase (decarboxylating), gene cbiT (Pcal_1523), UniProt A3MWC5, EC 2.1.1.196
  Co-precorrin-6B + S-adenosyl-L-methionine = Co-precorrin-7 + S-adenosyl-L-homocysteine + CO2 [RHEA:36067]
  Evidence for the pathway: by sequence model

Sub-pathway: adenosylcobalamin from cob(II)yrinate a,c-diamide
Step 7 of 7: Adenosylcobinamide-GDP ribazoletransferase, gene cobS (Pcal_1535), UniProt A3MWD7, EC 2.7.8.26
  alpha-ribazole + adenosylcob(III)inamide-GDP = adenosylcob(III)alamin + GMP + H(+) [RHEA:16049]
  alpha-ribazole 5'-phosphate + adenosylcob(III)inamide-GDP = adenosylcob(III)alamin 5'-phosphate + GMP + H(+) [RHEA:23560]
  Cofactors: Mg(2+)
  Location: Cell membrane; Multi-pass membrane protein
  Evidence for the pathway: by sequence model

Pathway: adenosylcobalamin biosynthesis (cofactor biosynthesis) in Pyrobaculum calidifontis (strain DSM 21063 / JCM 11548 / VA1).
